Pathway figure: Dorsal root ganglion (DRG) neurons branch out to the skin with transient receptor potential channel vanilloid 1 (TRPV1)/transient receptor potential channel ankyrin transmembrane protein 1 (TRPA1) and other receptors expressing
Paper: Inflammatory mediators causing cutaneous chronic itch in some diseases via transient receptor potential channel subfamily V member 1 and subfamily A member 1. Bo Xie, et al. J Dermatol. 2019 Mar;46(3):177-185. PMC6590237, F1
Possible Homo sapiens genes, matched automatically to the figure's text: NGF, TRPA1, TRPV1

Caption: Dorsal root ganglion (DRG) neurons branch out to the skin with transient receptor potential channel vanilloid 1 (TRPV1)/transient receptor potential channel ankyrin transmembrane protein 1 (TRPA1) and other receptors expressing. Some of the itch‐related inflammatory mediators act on receptor tyrosine kinase (RTK) such as cytokines and nerve growth factor (NGF). The others act on G protein‐coupled receptors (GPCR) such as proteases, histamine, serotonin, bradykinin and prostaglandin E2. Following the activation of their own receptors, the intracellular pathway can lead to the sensitization of TRPV1 or TRPA1. GPCR/RTK expressed mostly in the neurons of nociception, phospholipase C (PLC), plays an important role in connecting GPCR/RTK and intracellular signaling. The activation of PLC hydrolyze phosphatidylinositol‐4,5‐bisphosphate (PIP2) into inositol‐1,4,5‐triphosphate (IP3) and diacylglycerol (DAG). Subsequently, PIP2 and DAG activate PKC which lead to the activation of TRPV1 and TRPA1. Finally, the opening of these two channels increases the concentration of cellular calcium.
